Coenzyme A biosynthesis in Pseudomonas putida (strain ATCC 700007 / DSM 6899 / JCM 31910 / BCRC 17059 / LMG 24140 / F1)

Class: Cofactor biosynthesis

Sub-pathway: CoA from (R)-pantothenate
Step 1 of 5: Type III pantothenate kinase, gene coaX (Pput_0471), UniProt A5VXN1, EC 2.7.1.33
  (R)-pantothenate + ATP = (R)-4'-phosphopantothenate + ADP + H(+) [RHEA:16373]
  Cofactors: NH4(+), K(+)
  Location: Cytoplasm
  Function: Catalyzes the phosphorylation of pantothenate (Pan), the first step in CoA biosynthesis.
  Evidence for the pathway: by sequence model
Step 4 of 5: Phosphopantetheine adenylyltransferase, gene coaD (Pput_4997), UniProt A5WAF7, EC 2.7.7.3
  (R)-4'-phosphopantetheine + ATP + H(+) = 3'-dephospho-CoA + diphosphate [RHEA:19801]
  Cofactors: Mg(2+)
  Location: Cytoplasm
  Function: Reversibly transfers an adenylyl group from ATP to 4'-phosphopantetheine, yielding dephospho-CoA (dPCoA) and pyrophosphate.
  Evidence for the pathway: by sequence model
